Molecular Basis of the Effect of Atorvastatin Pre-treatment on Stem Cell Therapy in Chronic Ischemic Diseases – Critical Limb Ischemia
Molecular Basis of the Effect of Atorvastatin Pre-treatment on Stem Cell Therapy in Chronic Ischemic Diseases – Critical Limb Ischemia. Adriana ADAMIČKOVÁ, et al. Physiol Res. 2021 Dec;70(Suppl 4):S527-S533. PMC9054177, F1

Schematic representation of possible atorvastatin effects in PI3K/Akt pathway (modified ). FGF, fibroblast growth factor; HGF, hepatocyte growth factor; HRE, hormone response element; IGF, insulin-like growth factor; PDK1, phospoinositide-depedent protein kinase-1; PI3K, phosphatidylinositol 3-kinase; PIP2, phosphatidylinositol-4,5-bisphosphate; PIP3, phosphatidylinositol-3,4,5-bisphosphate; SCF, stem cell factor; VEGF, vascular endothelial growth factor.

Text mining of the figure suggests these Homo sapiens genes: IGF1, IGF2, RHO, PDK1, BAD, BAX, MTOR, HIF1A, VHL
